Reaction: Reduced acceptor (MNXM1102420) + trans,cis,cis-2,4,7-Decatrienoyl-CoA (MNXM169258) = cis,cis-4,7-Decadienoyl-CoA (MNXM167436) + Acceptor (MNXM8975)
Not balanced or not checked.

The same reaction in each source database:
- SABIO-RK: Acceptor + cis,cis-4,7-Decadienoyl-CoA = Reduced acceptor + trans,cis,cis-2,4,7-Decatrienoyl-CoA

Names: medium-chain acyl-CoA dehydrogenase; long-chain-acyl-CoA dehydrogenase
EC numbers: 1.3.8.7 (medium-chain acyl-CoA dehydrogenase); 1.3.8.8 (long-chain-acyl-CoA dehydrogenase)
Source identifiers: SABIO-RK 6812
MetaNetX MNXR132965
